Butanol biosynthesis: steps and enzymes across species

Class: Alcohol metabolism. Curated in 2 organisms.

Members:
- NADH-dependent butanol dehydrogenase A (EC 1.1.1.-), 1 protein
- NADH-dependent butanol dehydrogenase B (EC 1.1.1.-), 1 protein
- Probable NADH-dependent butanol dehydrogenase 1 (EC 1.1.1.-), 1 protein
- Probable NADH-dependent butanol dehydrogenase 2 (EC 1.1.1.-), 1 protein
